coproporphyrin ferrochelatase
Rhea reaction RHEA:49572

Enzyme classification: EC 4.99.1.9, coproporphyrin ferrochelatase
Equation: Fe-coproporphyrin III + 2 H(+) = coproporphyrin III + Fe(2+)
Left side:
- Fe-coproporphyrin III [Fe-coproporphyrin III(4−)]: CHEBI:68438; formula C36H32FeN4O8, charge -4; SMILES CC1=C(CCC(=O)[O-])C2=[N+]3C1=Cc1c(CCC(=O)[O-])c(C)c4n1[Fe-2]31n3c(c(C)c(CCC(=O)[O-])c3=CC3=[N+]1C(=C4)C(C)=C3CCC(=O)[O-])=C2
- 2 x H(+) [hydron]: CHEBI:15378; formula H, charge 1; SMILES [H+]
Right side:
- coproporphyrin III [coproporphyrin III(4−)]: CHEBI:131725; formula C36H34N4O8, charge -4; SMILES CC1=C(CCC(=O)[O-])c2cc3[nH]c(cc4nc(cc5[nH]c(cc1n2)c(CCC(=O)[O-])c5C)C(C)=C4CCC(=O)[O-])c(CCC(=O)[O-])c3C
- Fe(2+) [iron(2+)]: CHEBI:29033; formula Fe, charge 2; SMILES [Fe+2]
Reaction SMILES (left to right): CC1=C2/C=C3/C(C)=C(CCC(=O)[O-])C4=[N+]3[Fe-2]35N2C(=C1CCC(=O)[O-])/C=C1/C(C)=C(CCC(=O)[O-])C(=[N+]13)/C=C1/C(C)=C(CCC(=O)[O-])C(=C4)N15.[H+].[H+]>>CC1=C2/C=C3\N=C(/C=C4\N/C(=C\C5=N/C(=C\C(=C1CCC(=O)[O-])N2)C(C)=C5CCC(=O)[O-])C(C)=C4CCC(=O)[O-])C(CCC(=O)[O-])=C3C.[Fe+2]
Status: approved, chemically balanced.
Cross-references: MetaCyc RXN-17518; KEGG R11329

Enzymes curated in Swiss-Prot (87 proteins, 82 organisms):
- Bacillus subtilis (strain 168): cpfC, Coproporphyrin III ferrochelatase (P32396; physiological direction right-to-left; experimental; PMID:25646457, PMID:25908396)
- Listeria monocytogenes serovar 1/2a (strain ATCC BAA-679 / EGD-e): cpfC, Coproporphyrin III ferrochelatase (Q8Y565; physiological direction right-to-left; experimental; PMID:31794133)
- Mycobacterium tuberculosis (strain ATCC 25618 / H37Rv): cpfC, Coproporphyrin III ferrochelatase (P9WNE3; physiological direction right-to-left; experimental; PMID:25646457)
- Staphylococcus aureus (strain NCTC 8325 / PS 47): cpfC, Coproporphyrin III ferrochelatase (Q2FXA4; physiological direction right-to-left; experimental; PMID:25908396)
- Anoxybacillus flavithermus (strain DSM 21510 / WK1): cpfC, Coproporphyrin III ferrochelatase (B7GF12; physiological direction right-to-left; by sequence model)
- Bacillus anthracis: cpfC2, Coproporphyrin III ferrochelatase 2 (Q81TU9; physiological direction right-to-left; by sequence model); cpfC1, Coproporphyrin III ferrochelatase 1 (Q81U22; physiological direction right-to-left; by sequence model)
- Bacillus cereus (strain ATCC 10987 / NRS 248): cpfC2, Coproporphyrin III ferrochelatase 2 (Q73C08; physiological direction right-to-left; by sequence model); cpfC1, Coproporphyrin III ferrochelatase 1 (Q73C98; physiological direction right-to-left; by sequence model)
- Bacillus cereus (strain ATCC 14579 / DSM 31 / CCUG 7414 / JCM 2152 / NBRC 15305 / NCIMB 9373 / NCTC 2599 / NRRL B-3711): cpfC2, Coproporphyrin III ferrochelatase 2 (Q81GN7; physiological direction right-to-left; by sequence model); cpfC1, Coproporphyrin III ferrochelatase 1 (Q81GW5; physiological direction right-to-left; by sequence model)
- Bacillus cereus (strain ZK / E33L): cpfC2, Coproporphyrin III ferrochelatase 2 (Q63EK7; physiological direction right-to-left; by sequence model); cpfC1, Coproporphyrin III ferrochelatase 1 (Q63ES4; physiological direction right-to-left; by sequence model)
- Bacillus mycoides (strain KBAB4) (Bacillus weihenstephanensis): cpfC, Coproporphyrin III ferrochelatase (A9VI99; physiological direction right-to-left; by sequence model)
- Bacillus pumilus (strain SAFR-032): cpfC, Coproporphyrin III ferrochelatase (A8FBM6; physiological direction right-to-left; by sequence model)
- Bacillus thuringiensis subsp. konkukian (strain 97-27): cpfC2, Coproporphyrin III ferrochelatase 2 (Q6HM28; physiological direction right-to-left; by sequence model); cpfC1, Coproporphyrin III ferrochelatase 1 (Q6HM97; physiological direction right-to-left; by sequence model)
- Corynebacterium diphtheriae (strain ATCC 700971 / NCTC 13129 / Biotype gravis): cpfC, Coproporphyrin III ferrochelatase (Q6NH66; physiological direction right-to-left; by sequence model)
- Corynebacterium efficiens (strain DSM 44549 / YS-314 / AJ 12310 / JCM 11189 / NBRC 100395): cpfC, Coproporphyrin III ferrochelatase (Q8FTB1; physiological direction right-to-left; by sequence model)
- Corynebacterium glutamicum (strain ATCC 13032 / DSM 20300 / JCM 1318 / BCRC 11384 / CCUG 27702 / LMG 3730 / NBRC 12168 / NCIMB 10025 / NRRL B-2784 / 534): cpfC, Coproporphyrin III ferrochelatase (Q8NQA1; physiological direction right-to-left; by sequence model)
- Corynebacterium glutamicum (strain R): cpfC, Coproporphyrin III ferrochelatase (A4QEC1; physiological direction right-to-left; by sequence model)
- Cutibacterium acnes (strain DSM 16379 / KPA171202) (Propionibacterium acnes): PPA0308, Coproporphyrin-dependent heme b biosynthesis bifunctional protein (P0DTW0; physiological direction right-to-left; by similarity)
- Enterococcus faecalis (strain ATCC 700802 / V583): cpfC, Coproporphyrin III ferrochelatase (Q833G5; physiological direction right-to-left; by sequence model)
- Frankia alni (strain DSM 45986 / CECT 9034 / ACN14a): cpfC, Coproporphyrin III ferrochelatase (Q0RH75; physiological direction right-to-left; by sequence model)
- Geobacillus kaustophilus (strain HTA426): cpfC, Coproporphyrin III ferrochelatase (Q5L283; physiological direction right-to-left; by sequence model)
- Geobacillus sp. (strain WCH70): cpfC, Coproporphyrin III ferrochelatase (C5D6M6; physiological direction right-to-left; by sequence model)
- Geobacillus thermodenitrificans (strain NG80-2): cpfC, Coproporphyrin III ferrochelatase (A4IKU8; physiological direction right-to-left; by sequence model)
- Halalkalibacterium halodurans (strain ATCC BAA-125 / DSM 18197 / FERM 7344 / JCM 9153 / C-125) (Bacillus halodurans): cpfC, Coproporphyrin III ferrochelatase (Q9KDK9; physiological direction right-to-left; by sequence model)
- Lacticaseibacillus casei (strain BL23) (Lactobacillus casei): cpfC, Coproporphyrin III ferrochelatase (B3W963; physiological direction right-to-left; by sequence model)
- Lacticaseibacillus paracasei (strain ATCC 334 / BCRC 17002 / CCUG 31169 / CIP 107868 / KCTC 3260 / NRRL B-441) (Lactobacillus paracasei): cpfC, Coproporphyrin III ferrochelatase (Q036X3; physiological direction right-to-left; by sequence model)
- Lactiplantibacillus plantarum (strain ATCC BAA-793 / NCIMB 8826 / WCFS1) (Lactobacillus plantarum): cpfC, Coproporphyrin III ferrochelatase (Q88XC3; physiological direction right-to-left; by sequence model)
- Lactococcus lactis subsp. cremoris (strain MG1363): cpfC, Coproporphyrin III ferrochelatase (A2RJS3; physiological direction right-to-left; by sequence model)
- Lactococcus lactis subsp. cremoris (strain SK11): cpfC, Coproporphyrin III ferrochelatase (Q02Y14; physiological direction right-to-left; by sequence model)
- Lactococcus lactis subsp. lactis (strain IL1403) (Streptococcus lactis): cpfC, Coproporphyrin III ferrochelatase (Q9CFB4; physiological direction right-to-left; by sequence model)
- Leifsonia xyli subsp. xyli (strain CTCB07): cpfC, Coproporphyrin III ferrochelatase (Q6AHF2; physiological direction right-to-left; by sequence model)
- Leuconostoc mesenteroides subsp. mesenteroides (strain ATCC 8293 / DSM 20343 / BCRC 11652 / CCM 1803 / JCM 6124 / NCDO 523 / NBRC 100496 / NCIMB 8023 / NCTC 12954 / NRRL B-1118 / 37Y): cpfC, Coproporphyrin III ferrochelatase (Q03Z41; physiological direction right-to-left; by sequence model)
- Limosilactobacillus reuteri (strain DSM 20016) (Lactobacillus reuteri): cpfC, Coproporphyrin III ferrochelatase (A5VLS3; physiological direction right-to-left; by sequence model)
- Limosilactobacillus reuteri subsp. reuteri (strain JCM 1112) (Lactobacillus reuteri): cpfC, Coproporphyrin III ferrochelatase (B2G944; physiological direction right-to-left; by sequence model)
- Listeria innocua serovar 6a (strain ATCC BAA-680 / CLIP 11262): cpfC, Coproporphyrin III ferrochelatase (Q929G2; physiological direction right-to-left; by sequence model)
- Listeria monocytogenes serotype 4b (strain F2365): cpfC, Coproporphyrin III ferrochelatase (Q71XF4; physiological direction right-to-left; by sequence model)
- Mycobacterium avium (strain 104): cpfC, Coproporphyrin III ferrochelatase (A0QHT7; physiological direction right-to-left; by sequence model)
- Mycobacterium bovis (strain ATCC BAA-935 / AF2122/97): cpfC, Coproporphyrin III ferrochelatase (P0A577; physiological direction right-to-left; by sequence model)
- Mycobacterium bovis (strain BCG / Pasteur 1173P2): cpfC, Coproporphyrin III ferrochelatase (A1KIS5; physiological direction right-to-left; by sequence model)
- Mycobacterium bovis (strain BCG / Tokyo 172 / ATCC 35737 / TMC 1019): cpfC, Coproporphyrin III ferrochelatase (C1AND1; physiological direction right-to-left; by sequence model)
- Mycobacterium leprae (strain Br4923): cpfC, Coproporphyrin III ferrochelatase (B8ZS79; physiological direction right-to-left; by sequence model)
- Mycobacterium leprae (strain TN): cpfC, Coproporphyrin III ferrochelatase (Q9CBM2; physiological direction right-to-left; by sequence model)
- Mycobacterium marinum (strain ATCC BAA-535 / M): cpfC, Coproporphyrin III ferrochelatase (B2HPD6; physiological direction right-to-left; by sequence model)
- Mycobacterium sp. (strain JLS): cpfC, Coproporphyrin III ferrochelatase (A3PZF2; physiological direction right-to-left; by sequence model)
- Mycobacterium sp. (strain KMS): cpfC, Coproporphyrin III ferrochelatase (A1UFU2; physiological direction right-to-left; by sequence model)
- Mycobacterium sp. (strain MCS): cpfC, Coproporphyrin III ferrochelatase (Q1B968; physiological direction right-to-left; by sequence model)
- Mycobacterium tuberculosis (strain ATCC 25177 / H37Ra): cpfC, Coproporphyrin III ferrochelatase (A5U2I9; physiological direction right-to-left; by sequence model)
- Mycobacterium tuberculosis (strain CDC 1551 / Oshkosh): cpfC, Coproporphyrin III ferrochelatase (P9WNE2; physiological direction right-to-left; by sequence model)
- Mycobacterium ulcerans (strain Agy99): cpfC, Coproporphyrin III ferrochelatase (A0PNU6; physiological direction right-to-left; by sequence model)
- Mycobacteroides abscessus (strain ATCC 19977 / DSM 44196 / CCUG 20993 / CIP 104536 / JCM 13569 / NCTC 13031 / TMC 1543 / L948) (Mycobacterium abscessus): cpfC, Coproporphyrin III ferrochelatase (B1MC29; physiological direction right-to-left; by sequence model)
- Mycolicibacterium gilvum (strain PYR-GCK) (Mycobacterium gilvum (strain PYR-GCK)): cpfC, Coproporphyrin III ferrochelatase (A4T9I1; physiological direction right-to-left; by sequence model)
- Mycolicibacterium paratuberculosis (strain ATCC BAA-968 / K-10) (Mycobacterium paratuberculosis): cpfC, Coproporphyrin III ferrochelatase (Q740Y1; physiological direction right-to-left; by sequence model)
- Mycolicibacterium smegmatis (strain ATCC 700084 / mc(2)155) (Mycobacterium smegmatis): cpfC, Coproporphyrin III ferrochelatase (A0QX29; physiological direction right-to-left; by sequence model)
- Mycolicibacterium vanbaalenii (strain DSM 7251 / JCM 13017 / BCRC 16820 / KCTC 9966 / NRRL B-24157 / PYR-1) (Mycobacterium vanbaalenii): cpfC, Coproporphyrin III ferrochelatase (A1T8R1; physiological direction right-to-left; by sequence model)
- Nocardia farcinica (strain IFM 10152): cpfC, Coproporphyrin III ferrochelatase (Q5YU18; physiological direction right-to-left; by sequence model)
- Oceanobacillus iheyensis (strain DSM 14371 / CIP 107618 / JCM 11309 / KCTC 3954 / HTE831): cpfC, Coproporphyrin III ferrochelatase (Q8ERX9; physiological direction right-to-left; by sequence model)
- Propionibacterium freudenreichii subsp. freudenreichii: cpfC, Coproporphyrin III ferrochelatase (P72183; physiological direction right-to-left; by sequence model)
- Shouchella clausii (strain KSM-K16) (Alkalihalobacillus clausii): cpfC, Coproporphyrin III ferrochelatase (Q5WHT1; physiological direction right-to-left; by sequence model)
- Staphylococcus aureus (strain COL): cpfC, Coproporphyrin III ferrochelatase (Q5HEU3; physiological direction right-to-left; by sequence model)
- Staphylococcus aureus (strain MRSA252): cpfC, Coproporphyrin III ferrochelatase (Q6GFM4; physiological direction right-to-left; by sequence model)
- Staphylococcus aureus (strain MSSA476): cpfC, Coproporphyrin III ferrochelatase (Q6G8A3; physiological direction right-to-left; by sequence model)
- Staphylococcus aureus (strain MW2): cpfC, Coproporphyrin III ferrochelatase (P64126; physiological direction right-to-left; by sequence model)
- Staphylococcus aureus (strain Mu50 / ATCC 700699): cpfC, Coproporphyrin III ferrochelatase (P64124; physiological direction right-to-left; by sequence model)
- Staphylococcus aureus (strain N315): cpfC, Coproporphyrin III ferrochelatase (P64125; physiological direction right-to-left; by sequence model)
- Staphylococcus epidermidis (strain ATCC 12228 / FDA PCI 1200): cpfC, Coproporphyrin III ferrochelatase (Q8CNS1; physiological direction right-to-left; by sequence model)
- Staphylococcus epidermidis (strain ATCC 35984 / DSM 28319 / BCRC 17069 / CCUG 31568 / BM 3577 / RP62A): cpfC, Coproporphyrin III ferrochelatase (Q5HNA5; physiological direction right-to-left; by sequence model)
- Staphylococcus saprophyticus subsp. saprophyticus (strain ATCC 15305 / DSM 20229 / NCIMB 8711 / NCTC 7292 / S-41): cpfC, Coproporphyrin III ferrochelatase (Q49YM6; physiological direction right-to-left; by sequence model)
- Streptococcus mutans serotype c (strain ATCC 700610 / UA159): cpfC, Coproporphyrin III ferrochelatase (Q8CWW4; physiological direction right-to-left; by sequence model)
- Streptococcus pneumoniae (strain 70585): cpfC, Coproporphyrin III ferrochelatase (C1C6Y5; physiological direction right-to-left; by sequence model)
- Streptococcus pneumoniae (strain ATCC 700669 / Spain 23F-1): cpfC, Coproporphyrin III ferrochelatase (B8ZPG2; physiological direction right-to-left; by sequence model)
- Streptococcus pneumoniae (strain ATCC BAA-255 / R6): cpfC, Coproporphyrin III ferrochelatase (Q8DQ04; physiological direction right-to-left; by sequence model)
- Streptococcus pneumoniae (strain CGSP14): cpfC, Coproporphyrin III ferrochelatase (B2IPG3; physiological direction right-to-left; by sequence model)
- Streptococcus pneumoniae (strain Hungary19A-6): cpfC, Coproporphyrin III ferrochelatase (B1IBG8; physiological direction right-to-left; by sequence model)
- Streptococcus pneumoniae (strain JJA): cpfC, Coproporphyrin III ferrochelatase (C1CE03; physiological direction right-to-left; by sequence model)
- Streptococcus pneumoniae (strain Taiwan19F-14): cpfC, Coproporphyrin III ferrochelatase (C1CRD1; physiological direction right-to-left; by sequence model)
- Streptococcus pneumoniae serotype 2 (strain D39 / NCTC 7466): cpfC, Coproporphyrin III ferrochelatase (Q04KS4; physiological direction right-to-left; by sequence model)
- Streptococcus pneumoniae serotype 4 (strain ATCC BAA-334 / TIGR4): cpfC, Coproporphyrin III ferrochelatase (Q97R30; physiological direction right-to-left; by sequence model)
- Streptomyces avermitilis (strain ATCC 31267 / DSM 46492 / JCM 5070 / NBRC 14893 / NCIMB 12804 / NRRL 8165 / MA-4680): cpfC, Coproporphyrin III ferrochelatase (Q82KJ6; physiological direction right-to-left; by sequence model)
- Streptomyces coelicolor (strain ATCC BAA-471 / A3(2) / M145): cpfC, Coproporphyrin III ferrochelatase (O50533; physiological direction right-to-left; by sequence model)
- Streptomyces griseus subsp. griseus (strain JCM 4626 / CBS 651.72 / NBRC 13350 / KCC S-0626 / ISP 5235): cpfC, Coproporphyrin III ferrochelatase (B1VXN6; physiological direction right-to-left; by sequence model)
- Symbiobacterium thermophilum (strain DSM 24528 / JCM 14929 / IAM 14863 / T): cpfC, Coproporphyrin III ferrochelatase (Q67T48; physiological direction right-to-left; by sequence model)
- Tropheryma whipplei (strain TW08/27) (Whipple's bacillus): cpfC, Coproporphyrin III ferrochelatase (Q83H94; physiological direction right-to-left; by sequence model)
- Tropheryma whipplei (strain Twist) (Whipple's bacillus): cpfC, Coproporphyrin III ferrochelatase (Q83FJ2; physiological direction right-to-left; by sequence model)

Literature: PMID:25646457, PMID:21052751, PMID:8119288, PMID:9384565
